MALT1: pathway-derived functional interactions
Reactome functional interaction network. Organism: Homo sapiens.

MALT1 acts on [activation, catalysis, same complex, shared input] CHUK, IKBKB, IKBKG.
MALT1 acts on [catalysis, shared input] UBE2N, UBE2V1.
MALT1 acts on [catalysis] IL1B.
MALT1 acts on and is inhibited (-) by [activation, inhibition] GAB2.
MALT1 is acted on by [catalysis, same complex, shared input] MAP3K7, TAB2.
MALT1 is functionally linked, without direction, to [same complex, same reaction, shared input] TRAF6.
MALT1 is functionally linked, without direction, to [same complex, shared input] BCL10, CARD11, CASP8, PDPK1, PRKCQ, PYCARD.
MALT1 is functionally linked, without direction, to [same reaction] AKT1.